Equation: L-leucine + NAD(+) + H2O = 4-methyl-2-oxopentanoate + NH4(+) + NADH + H(+)
Left side:
- L-leucine [L-leucine zwitterion]: CHEBI:57427; formula C6H13NO2, charge 0; SMILES CC(C)C[C@H]([NH3+])C(=O)[O-]
- NAD(+) [NAD(1−)]: CHEBI:57540; formula C21H26N7O14P2, charge -1; SMILES NC(=O)c1ccc[n+]([C@@H]2O[C@H](COP(=O)([O-])OP(=O)([O-])OC[C@H]3O[C@@H](n4cnc5c(N)ncnc54)[C@H](O)[C@@H]3O)[C@@H](O)[C@H]2O)c1
- H2O [water]: CHEBI:15377; formula H2O, charge 0; SMILES O
Right side:
- 4-methyl-2-oxopentanoate: CHEBI:17865; formula C6H9O3, charge -1; SMILES CC(C)CC(=O)C(=O)[O-]
- NH4(+) [ammonium]: CHEBI:28938; formula H4N, charge 1; SMILES [NH4+]
- NADH [NADH(2−)]: CHEBI:57945; formula C21H27N7O14P2, charge -2; SMILES NC(=O)C1=CN([C@@H]2O[C@H](COP(=O)([O-])OP(=O)([O-])OC[C@H]3O[C@@H](n4cnc5c(N)ncnc54)[C@H](O)[C@@H]3O)[C@@H](O)[C@H]2O)C=CC1
- H(+) [hydron]: CHEBI:15378; formula H, charge 1; SMILES [H+]
Reaction SMILES (left to right): CC(C)C[C@H]([NH3+])C(=O)[O-].NC(=O)C1=CC=C[N+]([C@@H]2O[C@H](COP(=O)([O-])OP(=O)([O-])OC[C@H]3O[C@@H](N4C=NC5=C4N=CN=C5N)[C@H](O)[C@@H]3O)[C@@H](O)[C@H]2O)=C1.[H]O[H]>>CC(C)CC(=O)C(=O)[O-].[H][N+]([H])([H])[H].NC(=O)C1=CN([C@@H]2O[C@H](COP(=O)([O-])OP(=O)([O-])OC[C@H]3O[C@@H](N4C=NC5=C4N=CN=C5N)[C@H](O)[C@@H]3O)[C@@H](O)[C@H]2O)C=CC1.[H+]
Status: approved, chemically balanced.
Specific form of: an L-alpha-amino acid + NAD(+) + H2O = a 2-oxocarboxylate + NH4(+) + NADH + H(+) (RHEA:10396)

Enzymes curated in Swiss-Prot (6 proteins, 6 organisms):
- Bacillus cereus: ldh (P0A393; experimental; PMID:9188201)
- Bacillus licheniformis: ldh (Q53560; experimental; PMID:8597545)
- Geobacillus stearothermophilus (Bacillus stearothermophilus): ldh (P13154; experimental; PMID:3069133)
- Thermoactinomyces intermedius: ldh (Q60030; experimental; PMID:8020469)
- Bacillus cereus (strain ATCC 14579 / DSM 31 / CCUG 7414 / JCM 2152 / NBRC 15305 / NCIMB 9373 / NCTC 2599 / NRRL B-3711): ldh (P0A392)
- Bacillus subtilis (strain 168): yqiT (P54531)

Literature: PMID:8597545, PMID:3069133, PMID:9188201, PMID:8020469

Enzyme classification: EC 1.4.1.9, leucine dehydrogenase
Gene Ontology function: GO:0050049 L-leucine dehydrogenase (NAD+) activity
Cross-references: MetaCyc LEUCINE-DEHYDROGENASE-RXN; KEGG R01088
Rhea entry RHEA:12220.
